Contribution of Arid5a in IL-6 production and disease
Arid5a Regulation and the Roles of Arid5a in the Inflammatory Response and Disease. Kishan Kumar Nyati, et al. Front Immunol. 2019;10:2790. PMC6906145, Figure 2

Contribution of Arid5a in IL-6 production and disease. The innate immune response is generated by pathogen-associated molecular patterns, which are recognized by pathogen recognition receptors and lead to expression of proinflammatory mediators. For example, toll-like receptor 4 recognizes lipopolysaccharide and activates the IKK/NF-κB signaling pathway. The IKK complex phosphorylates Regnase-1 and also promotes transcription of Il-6 and Arid5a. Regnase-1 binds to the Il-6 mRNA and degrades it. In the nucleus, Arid5a binds to genes encoding transcription factors, such as Ppar-γ2, to inhibit their expression. Furthermore, Arid5a is shuttled to the cytoplasm under inflammatory conditions where it interferes with the destabilizing effect of Regnase-1. Arid5a is involved in Il-6 mRNA stabilization, and the resulting increase in IL-6 production is associated with inflammation and autoimmune diseases.

Automatic matches of the figure's words to Homo sapiens gene names (unchecked): IL6, IRF6, TLR4, CHUK, IKBKG, IKBKB, NFKB1, NFKB2, REL, RELA, RELB, ARID5A
